Organism: Bartonella bacilliformis (strain ATCC 35685 / KC583 / Herrer 020/F12,63)

Sub-pathway: lipid IV(A) from (3R)-3-hydroxytetradecanoyl-[acyl-carrier-protein] and UDP-N-acetyl-alpha-D-glucosamine
Step 1 of 6: Acyl-[acyl-carrier-protein]--UDP-N-acetylglucosamine O-acyltransferase, gene lpxA (BARBAKC583_0592), UniProt A1USE7, EC 2.3.1.129
  a (3R)-hydroxyacyl-[ACP] + UDP-N-acetyl-alpha-D-glucosamine = a UDP-3-O-[(3R)-3-hydroxyacyl]-N-acetyl-alpha-D-glucosamine + holo-[ACP] [RHEA:67812]
  Location: Cytoplasm
  Function: Involved in the biosynthesis of lipid A, a phosphorylated glycolipid that anchors the lipopolysaccharide to the outer membrane of the cell.
  Evidence for the pathway: by sequence model
Step 6 of 6: Tetraacyldisaccharide 4'-kinase, gene lpxK (BARBAKC583_1203), UniProt A1UU03, EC 2.7.1.130
  a lipid A disaccharide + ATP = a lipid IVA + ADP + H(+) [RHEA:67840]
  Evidence for the pathway: by sequence model

Pathway: lipid IV(A) biosynthesis (glycolipid biosynthesis) in Bartonella bacilliformis (strain ATCC 35685 / KC583 / Herrer 020/F12,63).
